Organism: Homo sapiens
Source: TRRUST v2
Content: regulatory links found by sentence-based text mining and checked by hand

Repressed targets (10):
- CDK6 (cyclin dependent kinase 6): PMID 20682794
- HMGA2 (high mobility group AT-hook 2): PMID 20682794
- ID1 (inhibitor of DNA binding 1): PMID 20682794
- IKBKE (inhibitor of nuclear factor kappa B kinase subunit epsilon): PMID 20682794
- JUN (Jun proto-oncogene, AP-1 transcription factor subunit): PMID 20682794
- MITF (melanocyte inducing transcription factor): PMID 20682794
- MYC (MYC proto-oncogene, bHLH transcription factor): PMID 20682794
- NFKB1 (nuclear factor kappa B subunit 1): PMID 20682794
- STAT3 (signal transducer and activator of transcription 3): PMID 20682794
- STAT5B (signal transducer and activator of transcription 5B): PMID 20682794

Transcription factor: ZNF382 (zinc finger protein 382)
